Kinase or kinase group: PLK3 (polo like kinase 3)
Species: Homo sapiens
Database: Phospho.ELM

Substrates and sites (1):
- CDC25C (cell division cycle 25C): S191 NLGEDQAEEISDELMEFSLKD; S198 EEISDELMEFSLKDQEAKVSR; PMID 14968113
